One subsystem of OptFlux repository model iLB1027, a genome-scale metabolic model of an organism that the file does not name: 3 reactions and 3 genes.
The model file names no subsystems; reactions are grouped by the subsystem or pathway that their identifiers have in BiGG, VMH, KEGG or MetaCyc, so a group may be only a fragment of its pathway.

1. HMG CoA Reductase, EC 1.1.1.34
   2 H+ + (S)-3-Hydroxy-3-methylglutaryl-CoA + 2 NADPH → 2 NADP+ + (R)-Mevalonate + CoA  (cytoplasm)
   Genes: G_307410

2. 5-phosphomevalonate kinase, EC 2.7.4.2
   ATP + (R)-5-Phosphomevalonate → ADP + (R)-5-Phosphomevalonate  (cytoplasm)
   Genes: G_307701

3. Diphosphomevalonate decarboxylase, EC 4.1.1.33
   ATP + (R)-5-Phosphomevalonate → Isopentenyl diphosphate + CO2 + ADP + Phosphate  (cytoplasm)
   Genes: G_304129

Subsystem: Sterol Biosynthesis